Pathway: protein lipoylation via endogenous pathway
Organism: Phaeodactylum tricornutum (strain CCAP 1055/1)

Class: Protein modification

Sub-pathway: protein N(6)-(lipoyl)lysine from octanoyl-[acyl-carrier-protein]
Step 2 of 2: Lipoyl synthase 1, mitochondrial, gene PHATRDRAFT_18029, UniProt B7FRU7, EC 2.8.1.8
  [[Fe-S] cluster scaffold protein carrying a second [4Fe-4S](2+) cluster] + N(6)-octanoyl-L-lysyl-[protein] + 2 oxidized [2Fe-2S]-[ferredoxin] + 2 S-adenosyl-L-methionine + 4 H(+) = [[Fe-S] cluster scaffold protein] + N(6)-[(R)-dihydrolipoyl]-L-lysyl-[protein] + 4 Fe(3+) + 2 hydrogen sulfide + 2 5'-deoxyadenosine + 2 L-methionine + 2 reduced [2Fe-2S]-[ferredoxin] [RHEA:16585]
  Cofactors: [4Fe-4S] cluster
  Location: Mitochondrion
  Function: Catalyzes the radical-mediated insertion of two sulfur atoms into the C-6 and C-8 positions of the octanoyl moiety bound to the lipoyl domains of lipoate-dependent enzymes, thereby converting the octanoylated domains into lipoylated derivatives.
  Evidence for the pathway: by sequence model
Step 2 of 2: Lipoyl synthase 2, mitochondrial, gene PHATRDRAFT_28652, UniProt B7G3Y9, EC 2.8.1.8
  [[Fe-S] cluster scaffold protein carrying a second [4Fe-4S](2+) cluster] + N(6)-octanoyl-L-lysyl-[protein] + 2 oxidized [2Fe-2S]-[ferredoxin] + 2 S-adenosyl-L-methionine + 4 H(+) = [[Fe-S] cluster scaffold protein] + N(6)-[(R)-dihydrolipoyl]-L-lysyl-[protein] + 4 Fe(3+) + 2 hydrogen sulfide + 2 5'-deoxyadenosine + 2 L-methionine + 2 reduced [2Fe-2S]-[ferredoxin] [RHEA:16585]
  Cofactors: [4Fe-4S] cluster
  Location: Mitochondrion
  Evidence for the pathway: by sequence model
